pyrrolomycin D (cpd48363) in ModelSEED biochemistry

formula C11H3Cl5NO2, charge -1, mass 359.423; SMILES O=C(c1cc(Cl)cc(Cl)c1[O-])c1[nH]c(Cl)c(Cl)c1Cl; InChIKey IJODRMYZNYTFTC-UHFFFAOYSA-M

MetaCyc CPD-24074

Formed in:
- O2 + H+ + Cl- + FADH2 + pyrrolomycin C => 2 H2O + FAD + pyrrolomycin D (rxn58468)
Consumed in:
- S-Adenosyl-L-methionine + pyrrolomycin D <=> S-Adenosyl-homocysteine + pyrrolomycin J (rxn59721)